RPL10A: pathway-derived functional interactions
Reactome functional interaction network. Organism: Homo sapiens.

RPL10A acts on [catalysis, same complex, shared input] EEF1A1.
RPL10A acts on [catalysis] EIF2S1, EIF2S2, EIF2S3.
RPL10A acts on and is acted on by [catalysis, same complex, shared input] FAU, RPL10, RPL11, RPL12, RPL13, RPL13A, RPL14, RPL15, RPL17, RPL18, RPL18A, RPL19, RPL21, RPL22, RPL23, RPL23A, RPL24, RPL26, RPL27, RPL27A, RPL28, RPL29, RPL3, RPL30, RPL31, RPL32, RPL34, RPL35, RPL35A, RPL36, RPL36A, RPL37, RPL37A, RPL38, RPL39, RPL4, RPL41, RPL5, RPL6, RPL7, RPL7A, RPL8, RPL9, RPLP0, RPLP1, RPLP2, RPS10, RPS11, RPS12, RPS13, RPS14, RPS15, RPS15A, RPS16, RPS17, RPS18, RPS19, RPS2, RPS20, RPS21, RPS23, RPS24, RPS25, RPS26, RPS27, RPS27A, RPS28, RPS29, RPS3, RPS3A, RPS4X, RPS4Y1, RPS5, RPS6, RPS7, RPS8, RPS9, RPSA, UBA52.
RPL10A is acted on by [activation] DNAJC3, GRSF1.
RPL10A is acted on by [catalysis, same complex, shared input] SECISBP2.
RPL10A is acted on by [catalysis] SEC11A, SEC11C, SPCS1, SPCS2, SPCS3.
RPL10A is acted on by [expression control] MYC.
RPL10A is functionally linked, without direction, to [same complex, shared input] CASC3, DDOST, EEFSEC, EIF4A3, EIF4G1, EIF5B, ETF1, GSPT1, GSPT2, IMPACT, MAGOH, MAGOHB, NCBP1, NCBP2, PABPC1, PPP2CA, PPP2R1A, PPP2R2A, RBM8A, RNPS1, RPN1, RPN2, SEC61B, SEC61G, SMG1, SMG5, SMG6, SMG7, SMG8, SMG9, SRP14, SRP19, SRP54, SRP68, SRP72, SRP9, SRPRA, SRPRB, SSR1, SSR2, SSR3, SSR4, TRAM1, UPF1, UPF2, UPF3A, UPF3B.
RPL10A is functionally linked, without direction, to [same complex] EIF2AK4, GCN1.
RPL10A is functionally linked, without direction, to [shared input] DCP1A, EEF2, EIF1AX, PNRC2.